Tocotrienols
Rattus norvegicus, Comparative Toxicogenomics Database, MeSH D024508

Interactions in context:
- Tocotrienols inhibits the reaction [Streptozocin results in increased activity of ACHE protein] (PMID 19464315)
- Tocotrienols affects the reaction [[2-Acetylaminofluorene co-treated with Diethylnitrosamine] results in increased activity of ALPL protein] (PMID 15548946)
- Tocotrienols inhibits the reaction [Streptozocin results in decreased expression of CAT protein] (PMID 19464315)
- Tocotrienols inhibits the reaction [Permethrin results in increased expression of NR4A2 mRNA] (PMID 28943456)

Effects on cell and tissue processes:
- Tocotrienols results in decreased membrane lipid catabolic process, in Femur (PMID 18598299)
- [Saccharin affects metabolic process] which results in increased abundance of Tocotrienols, in Feces (PMID 35588986)
